Downstream effects of miR-145 ectopic expression
Multifaceted enrichment analysis of RNA–RNA crosstalk reveals cooperating micro-societies in human colorectal cancer. Tommaso Mazza, et al. Nucleic Acids Res. 2016 May 19;44(9):4025-4036. PMC4872111, F6

Downstream effects of miR-145 ectopic expression. Pathway map representing the experimental effect points of miR-145 ectopic expression in the HT-29 cell line.

Text mining of the figure suggests these Homo sapiens genes: GRB2, MIR23A, SMAD4, DAXX, MAX, CDKN2B, RAF1, CDKN1A, PAK3, CDC42, PAK1, MIR23B, MAP2K3, MAP2K6, PAK2, CCNE1, CDK2, CCND1, CHUK, CDKN1B, CDK6, CDK4, ELK1, E2F1, ATF2
